Organism: Lactococcus lactis subsp. cremoris (strain SK11)

Member: Queuine tRNA-ribosyltransferase, gene tgt (LACR_0159), UniProt Q032U4, EC 2.4.2.29
  7-aminomethyl-7-carbaguanine + guanosine(34) in tRNA = 7-aminomethyl-7-carbaguanosine(34) in tRNA + guanine [RHEA:24104]
  Cofactors: Zn(2+)
  Evidence for the pathway: by sequence model

Pathway: tRNA-queuosine biosynthesis (trna modification) in Lactococcus lactis subsp. cremoris (strain SK11).
